Alkannin (cpd07181) in ModelSEED biochemistry

formula C16H16O5, charge 0, mass 288.0; SMILES CC(C)=CC[C@H](O)C1=CC(=O)c2c(O)ccc(O)c2C1=O; InChIKey NEZONWMXZKDMKF-JTQLQIEISA-N

Synonyms: shikonin

KEGG C10292; MetaCyc CPD-9322

Formed in:
- H2O + Deoxyshikonin <=> 2 H+ + Alkannin (rxn25236)
- H2O + Deoxyshikonin + Acceptor <=> Alkannin + Donor-H2 (rxn40887)